Organism: Homo sapiens

Regulation collected from pathway and interaction resources:
Binding partners, no direction known: ARFIP2 [HuRI, IntAct; PMID 25416956, 32296183]; GAD1 [HINT, HuRI, IntAct; PMID 26871637, 32296183]; GAD2 [HuRI, IntAct; PMID 25416956, 32296183]; NDRG4 [HINT, HuRI, IntAct; PMID 26871637, 32296183]; SH3GLB1 [HuRI, IntAct; PMID 32296183, 32814053]; TPD52 [HINT, HPRD, Lit-BM-17, SPIKE; PMID 11549320, 16631610, 16189514]; TPD52L1 [HPRD, SPIKE; PMID 11549320, 16189514]

Intercellular roles and location: ecm, intracellular, plasma membrane, transmembrane

Target: MAL2
Identifier: Q969L2
Protein name: Protein MAL2